Pathway figure: Effect of tonB Gene on the Virulence of Pseudomonas plecoglossicida and the Immune Response of Epinephelus coioides
Paper: The Effect of tonB Gene on the Virulence of Pseudomonas plecoglossicida and the Immune Response of Epinephelus coioides. Lingfei Hu, et al. Front Microbiol. 2021;12:720967. PMC8415555, F9
Automatic matches of the figure's words to Homo sapiens gene names (unchecked): CTSD, CTSB, TNF, CALR, CS, FH, CAD

Caption: (A) Schematic diagram of antigen processing and presentation pathway. (B) Schematic diagram of complement and coagulation cascades pathway (blue indicates downregulation, red indicates upregulation, and purple indicates no significant change).
